SmoR regulon
Rhizobium etli CFN 42, RegPrecise 3

Biological process: Sorbitol utilization; Mannitol utilization
Effector: Mannitol; Sorbitol
Regulator family: LacI
Regulator locus tag: RHE_PC00216
Regulog: SmoR - Rhizobiales
Regulator type: Transcription factor
Size: 2 genes in 1 operons
Method: comparative genomics reconstruction; positions are relative to the first gene's start codon

Regulated operons:
- fruK-agaZ. Sites: AAAATTACATGCGTAAACTT at -289 (score 5.5); AAATTGTCACGCGTCAAATT at -114 (score 5.6). Genes: fruK (RHE_PC00220): Fructokinase (EC 2.7.1.4); agaZ (RHE_PC00221): Tagatose 6-phosphate kinase.
